methyltetrahydroprotoberberine 14-monooxygenase
Rhea reaction RHEA:76035

Enzyme classification: EC 1.14.14.97, methyltetrahydroprotoberberine 14-monooxygenase
Equation: (S)-cis-N-methylstylopine + reduced [NADPH--hemoprotein reductase] + O2 = protopine + oxidized [NADPH--hemoprotein reductase] + H2O + 2 H(+)
Left side:
- (S)-cis-N-methylstylopine: CHEBI:444; formula C20H20NO4, charge 1; SMILES C[N@@+]12CCc3cc4c(cc3[C@@H]1Cc1ccc3c(c1C2)OCO3)OCO4
- reduced [NADPH--hemoprotein reductase]: GENERIC:11964; reactive part FMNH2 (CHEBI:57618)
- O2 [dioxygen]: CHEBI:15379; formula O2, charge 0; SMILES O=O
Right side:
- protopine: CHEBI:16415; formula C20H19NO5, charge 0; SMILES CN1CCc2cc3c(cc2C(=O)Cc2ccc4c(c2C1)OCO4)OCO3
- oxidized [NADPH--hemoprotein reductase]: GENERIC:11965; reactive part FMN (CHEBI:58210)
- H2O [water]: CHEBI:15377; formula H2O, charge 0; SMILES O
- 2 x H(+) [hydron]: CHEBI:15378; formula H, charge 1; SMILES [H+]
Reaction SMILES (left to right): [H][C@@]12CC3=C(C[N@+]1(C)CCC1=C2C=C2OCOC2=C1)C1=C(C=C3)OCO1.CC1=C(C)C=C2C(=C1)NC1=C(NC(=O)NC1=O)N2C[C@H](O)[C@H](O)[C@H](O)COP(=O)([O-])[O-].O=O>>CN1CCC2=C(/C=C3/OCO\C3=C/2)C(=O)CC2=C(C1)C1=C(C=C2)OCO1.CC1=C(C)C=C2C(=C1)/N=C1/C(=O)[N-]C(=O)N=C1N2C[C@H](O)[C@H](O)[C@H](O)COP(=O)([O-])[O-].[H]O[H].[H+].[H+]
Status: approved, chemically balanced.
Cross-references: MetaCyc RXN-8180
Comment: Published in: Rueffer, M. and Zenk, M.H. Enzymatic formation of protopines by a microsomal cytochrome-P-450 system of Corydalis vaginans. Tetrahedron Lett. 28 (1987) 5307–5310. DOI:10.1016/S0040-4039(00)96715-7

Enzymes curated in Swiss-Prot (1 proteins, 1 organisms):
- Papaver somniferum (Opium poppy): CYP82N4, Methyltetrahydroprotoberberine 14-monooxygenase (L7X3S1; experimental; PMID:23313486)
